Organism: Arabidopsis thaliana
Source: AraCyc PMN 17

Steps:
1. UDP-α-D-glucose + D-glucopyranose 6-phosphate => α,α-trehalose 6-phosphate + UDP + H+ (EC 2.4.1.15)
   enzyme: alpha,alpha-trehalose-phosphate synthase (UDP-forming), encoded by TPS3 (AT1G17000), AT1G06410, AT1G70290, TPS2 (AT1G16980), TPS4 (AT4G27550), AT4G17770, TPS6 (AT1G68020)
   enzyme: Probable alpha,alpha-trehalose-phosphate synthase [UDP-forming] 9, encoded by TPS9 (AT1G23870); evidence: PMID 11701378
   enzyme: Probable alpha,alpha-trehalose-phosphate synthase [UDP-forming] 10, encoded by TPS10 (AT1G60140); evidence: PMID 11701378
   enzyme: alpha,alpha-trehalose-phosphate synthase (UDP-forming), encoded by TPS1 (AT1G78580); evidence: PMID 11520870, 11701378
   enzyme: Probable alpha,alpha-trehalose-phosphate synthase [UDP-forming] 11, encoded by TPS11 (AT2G18700); located in mitochondrion; evidence: PMID 11520870, 11701378
2. α,α-trehalose 6-phosphate + H2O => α,α-trehalose + phosphate (EC 3.1.3.12)
   enzyme: trehalose-phosphatase, encoded by AT1G22210, TPPB (AT1G78090), AT5G65140, AT4G39770, AT5G10100, AT4G22590, AT2G22190, AT1G35910, AT4G12430, TPPA (AT5G51460), TPS6 (AT1G68020)

Genes (21): TPS3, TPS7, TPS8, TPS2, TPS9, TPS4, TPS10, TPS1, TPS5, TPS11, ATTPS6, TPPC, TPPB, TPPJ, TPPH, TPPI, TPPG, TPPE, TPPD, TPPF, ATTPPA

Pathway name: trehalose biosynthesis I

Identifier: TRESYN-PWY
Pathway class: Trehalose Biosynthesis
References: PMID 11520870, 16553896, 15667325, 12065209, 11081789, 7651129, 8480996, 8391102, 8075141, 6325857, 7887593, 1825082, 2883950, 12105274, 3131312, 1744047

Summary:
Supporting evidence for this pathway in Arabidopsis thaliana col: This pathway is on the list of Accept-If-Predicted Pathways (AIPP) generated for the COMET project, which includes pathways that are present widely throughout the plant kingdom. The AIPP list contains pathways that are automatically accepted if they are predicted for any plant species database. However, AIPP pathways are not automatically imported into databases if they are not predicted by the Pathologic program. Summary from MetaCyc: General Background The name trehalose was introduced in 1858 to describe a main constituent of shells that are secreted by various insects on tree leaves in the middle east. These shells were often dried and used as a sweetening agent, and are believed to be related to the biblical Manna, the food supplied to the Israelites in their journey through the wilderness of Arabia. One variety of these shells, produced by the beetles Larinus maculatus and Larinus nidificans, was called "trehala manna", and the sugar extracted from it was named trehalique glucose, or trehalose [PMID 12065209]. In fact, trehalose is a disaccharide that is ubiquitous in the biosphere. It consists of two subunits of glucose bound by an α:1-1 linkage (α-D-glucopyranosyl α-D-glucopyranoside) and is thus nonreducing. Trehalose has been isolated and characterized from many prokaryotic and eukaryotic organisms, including bacteria, yeast, plants, insects and mammals [PMID 11081789] (and original references described therein). In addition to being nonreducing, trehalose possesses several unique properties, including high hydrophilicity, chemical stability, nonhygroscopic glass formation and no internal hydrogen bond formation. The combination of these features explains the principal role of trehalose as a stress metabolite. In prokaryotic organisms trehalose can be used as external carbon source [PMID 7651129], a compatible solute (in cyanobacteria and photosynthetic bacteria) [PMID 8480996], a stress protector [PMID 8391102], and a structural component (part of the cord factor in mycobacteria) [PMID 8075141]. In yeast and filamentous fungi, the main roles of trehalose are as carbohydrate storage [PMID 6325857] and as a stress protector [PMID 7887593]. The enzymes for trehalose metabolism are present in higher animals, but their precise role is not well understood [PMID 11081789]. In insects, trehalose is produced from fat body glycogen and is released into the hemolymph (insect blood) where it is used in growth, development and response to environmental stress. In many insects, trehalose serves as an extracellular source of sugar via the action of trehalase, an enzyme widely distributed in insect tissues (as shown in the pathway link) (reviewed in [PMID 19725772]). About This Pathway The enzymes for the biosynthesis of trehalose in Escherichia coli, trehalose-6-phosphate synthase and trehalose-6-phosphate phosphatase, are encoded by the genes otsA and otsB. These genes are similar to the yeast genes TPS1 and TPS2. However, in Saccharomyces cerevisiae the two enzymes are combined into a single complex, called the trehalose synthase complex, which also includes the regulatory subunits TSL1 and TPS3 [PMID 8045430, 9837904] (note that some authors use TPS3 as a redundant name for TSL1, while others use TPS3 for a different regulatory subunit). Under conditions of elevated osmotic strength, Escherichia coli can regulate the osmotic strength of the cytoplasm by accumulating K+ ions and several compatible solutes. The preferred osmoprotectant of Escherichia coli is glycine betaine. However, its synthesis relies on an external supply of proline, betaines, or choline. When these compounds are not available, a cell can achieve a moderate level of osmotic tolerance by accumulation of glutamate and trehalose [PMID 1825082]. Escherichia coli synthesizes and accumulates trehalose when exposed to osmotic stress [PMID 2883950] and low temperatures [PMID 12105274]. It is synthesized from UDP-glucose and glucose-6-phosphate via trehalose-6-phosphate, by the action of two enzymes, trehalose-6-phosphate synthase and trehalose-6-phosphate phosphatase. The accumulation of trehalose is regulated on two levels: the synthesis of trehalose-6-phosphate synthase is induced by osmotic stress, and the synthase itself is activated by potassium glutamate [PMID 1825082]. Expression of both genes encoding the two enzymes, otsA and otsB, is osmotically regulated. Transcription from these genes increases during osmotic stress [PMID 3131312] and cold shock [PMID 12105274] and when the cells enter stationary phase [PMID 1744047], and requires the stress sigma factor RpoS [PMID 1744047, 1310094]. Under osmotic stress, Escherichia coli overproduces trehalose, some of which is excreted to the periplasmic space. Once there, it is degraded by the periplasmic trehalase (see trehalose degradation II (cytosolic)). This process was named "a futile cycle for controlling the cytoplasmic level of trehalose" [PMID 1825082]. It should be mentioned that unusual trehalose-6-phosphate synthases have been purified from Mycobacterium smegmatis and Mycobacterium tuberculosis. These enzymes are capable of utilizing all five nucleoside diphosphate glucose derivatives (ADP-D-glucose, CDP-D-glucose, GDP-D-glucose, TDP-D-glucose and UDP-D-glucose) as glucosyl donors [PMID 8842710, 12473104].
